Reaction: nitrite (MNXM107) + 1,3-dinitroglycerol (MNXM32290) + NADP(+) (MNXM5) = nitroglycerin (MNXM12469) + NADPH (MNXM738702)
Mass and charge balanced.
Compounds:
- nitrite (MNXM107; chebi:16301), NO2, charge -1, SMILES O=N[O-]
- 1,3-dinitroglycerol (MNXM32290; chebi:18921), C3H6N2O7, charge 0, SMILES O=[N+]([O-])OCC(O)CO[N+](=O)[O-]
- NADP(+) (MNXM5; chebi:58349), C21H25N7O17P3, charge -3, SMILES NC(=O)C1=CC=C[N+]([C@@H]2O[C@H](COP(=O)([O-])OP(=O)([O-])OC[C@H]3O[C@@H](N4C=NC5=C4N=CN=C5N)[C@H](OP(=O)([O-])[O-])[C@@H]3O)[C@@H](O)[C@H]2O)=C1
- nitroglycerin (MNXM12469; chebi:28787), C3H5N3O9, charge 0, SMILES O=[N+]([O-])OCC(CO[N+](=O)[O-])O[N+](=O)[O-]
- NADPH (MNXM738702; chebi:57783), C21H26N7O17P3, charge -4, SMILES NC(=O)C1=CN([C@@H]2O[C@H](COP(=O)([O-])OP(=O)([O-])OC[C@H]3O[C@@H](N4C=NC5=C4N=CN=C5N)[C@H](OP(=O)([O-])[O-])[C@@H]3O)[C@@H](O)[C@H]2O)C=CC1

The same reaction in each source database:
- Rhea: nitroglycerin + NADPH = 1,3-dinitroglycerol + nitrite + NADP(+)
- ModelSEED: NADPH + H+ + Nitroglycerin = NADP + Nitrite + 1,2,3-propanetriol 1,3-dinitrate

Names: R201-RXN.c
EC numbers: 1.7.3.-
Source identifiers: Rhea 80135, ModelSEED rxn20678
MetaNetX MNXR175687
